Pathway figure: The complete pathway for aromatic catabolism in A
Paper: Novel metabolic features in Acinetobacter baylyi ADP1 revealed by a multiomics approach. Lucille Stuani, et al. Metabolomics. 2014;10(6):1223-1238. PMC4213383, F1

Caption: The complete pathway for aromatic catabolism in A. baylyi ADP1. Enzymes are labeled within boxes by their genetic notation. Unnamed metabolites are labeled with circled numbers: 1 benzoate, 2 1,2-dihydro-1,2-dihydroxybenzoate (benzoate cis-glycol), 3 anthranilate, 4 salicylate, 5 alkyl salicylates, 6 benzylalkanoates, 7 benzyl alcohol, 8 benzaldehyde, 9 2-hydroxybenzylalkanoates (salicylalkanoates), 10 2-hydroxybenzyl alcohol, 11 2-hydroxybenzaldehyde, 12 4-hydroxybenzylalkanoates, 13 4-hydroxybenzyl alcohol, 14 4-hydroxybenzaldehyde, 15 4-hydroxybenzoate (p-hydroxybenzoate), 16 vanillate, 17 chlorogenate, 18 ferulate, 19 ferulyl-CoA, 20 vanillaldehyde, 21 p-coumarate, 22 p-coumaryl-CoA, 23 4-hydroxybenzaldehyde, 24 caffeate, 25 caffeyl-CoA, 26 protocatechualdehyde, 27 4-hydroxyphenylpropionate, 28 3,4-dehydroxyphenylpropionyl-CoA. Adapted from (Williams and Kay )
